Source: MetaCyc pathway diagram

Processes:
1. 6 (S)-methylmalonyl-CoA + H+ + 6 NADPH + propanoyl-CoA => 6 CO2 + H2O + 6-deoxyerythronolide B + 7 coenzyme A + 6 NADP+
   catalysed by: 6-deoxyerythronolide B synthase (DEBS 2, DEBS 1, DEBS 3)
2. NADPH + H+ + O2 + 6-deoxyerythronolide B => erythronolide B + NADP+ + H2O
   catalysed by: EryF
3. erythronolide B + dTDP-β-L-mycarose <=> 3-α-mycarosylerythronolide B + dTDP + H+
   catalysed by: SACE_0719
4. 3-α-mycarosylerythronolide B + dTDP-D-desosamine => dTDP + erythromycin D + H+
   catalysed by: 3-L-mycarosyl erythronolide B desosaminyltransferase complex (SACE_0725, EryCIII)

Pathway name: erythromycin D biosynthesis

Identifier: PWY-7106
